One subsystem of Escherichia_coli_MG1655_HMOs (BioModels MODEL2405300001), a genome-scale metabolic model of Escherichia coli: 11 reactions and 22 genes.
The model assigns no subsystems; reactions are grouped by the KEGG pathway of their KEGG reaction, so a group may be only a fragment of its pathway.

reaction | equation | compartment | EC | gene rule | PMID
Alcohol dehydrogenase (ethanol) | Ethanol + Nicotinamide adenine dinucleotide <=> Acetaldehyde + H+ + Nicotinamide adenine dinucleotide - reduced | cytosol | 1.1.1.1, 1.1.1.71 | NP_414890.1 or NP_415757.1 or NP_415995.4 or NP_416948.4 | -
Aldehyde dehydrogenase (acetaldehyde, NAD) | Acetaldehyde + H2O + Nicotinamide adenine dinucleotide => Acetate + 2 H+ + Nicotinamide adenine dinucleotide - reduced | cytosol | 1.2.1.3, 1.2.1.5 | NP_415816.1 | -
Acetyl-CoA synthetase | Acetate + ATP + Coenzyme A => Acetyl-CoA + AMP + Diphosphate | cytosol | 6.2.1.1 | NP_418493.1 | -
Aldehyde dehydrogenase (acetaldehyde, NADP) | Acetaldehyde + H2O + Nicotinamide adenine dinucleotide phosphate => Acetate + 2 H+ + Nicotinamide adenine dinucleotide phosphate - reduced | cytosol | 1.2.1.-, 1.2.1.4, 1.2.1.5 | NP_415026.1 or NP_417476.1 or NP_417484.1 or NP_418045.4 or NP_418690.4 | -
Enolase | D-Glycerate 2-phosphate <=> H2O + Phosphoenolpyruvate | cytosol | 4.2.1.11 | NP_417259.1 | -
Pyruvate kinase | ADP + H+ + Phosphoenolpyruvate => ATP + Pyruvate | cytosol | 2.7.1.40 | NP_415613.1 or NP_416191.1 or NP_416368.1 | -
Phosphoglycerate mutase | D-Glycerate 2-phosphate <=> 3-Phospho-D-glycerate | cytosol | 5.4.2.1, 5.4.2.11, 5.4.2.12 | NP_415276.1 or NP_418069.1 or NP_418812.1 | -
Phosphoglycerate kinase | 3-Phospho-D-glycerate + ATP <=> 3-Phospho-D-glyceroyl phosphate + ADP | cytosol | 2.7.2.3 | NP_417401.1 | -
Glyceraldehyde-3-phosphate dehydrogenase | Glyceraldehyde 3-phosphate + Nicotinamide adenine dinucleotide + Phosphate <=> 3-Phospho-D-glyceroyl phosphate + H+ + Nicotinamide adenine dinucleotide - reduced | cytosol | 1.2.1.12, 1.2.1.59 | NP_416293.1 | -
Phosphoenolpyruvate carboxykinase | ATP + Oxaloacetate => ADP + CO2 + Phosphoenolpyruvate | cytosol | 4.1.1.49 | NP_417862.1 | -
Triose-phosphate isomerase | Dihydroxyacetone phosphate <=> Glyceraldehyde 3-phosphate | cytosol | 5.3.1.1 | NP_418354.1 | -

Subsystem: Glycolysis / Gluconeogenesis